SLC39A7: pathway-derived functional interactions
Reactome functional interaction network. Organism: Homo sapiens.

- SLC39A7 is acted on by [expression control] YY1.